Pathway figure: Process of GSDMD in the pathogenesis of preeclampsia
Paper: Gasdermin D: A Potential New Auxiliary Pan-Biomarker for the Detection and Diagnosis of Diseases. Ningyi Wan, et al. Biomolecules. 2023 Nov;13(11). PMC10669528, F3
Candidate Homo sapiens genes, from OCR of the figure and alias matching: ITPRIP, IRF6, IL1A, IL1B, IL18, TLR1, TLR2, TLR3, TLR4, TLR5, TLR6, TLR7, TLR8, TLR9, TLR10, GSDMD, CSE1L, CTNND1, BCAR1, TMX2-CTNND1, STS, PYCARD, NLRP3, NFKB1

Caption: The process of GSDMD in the pathogenesis of preeclampsia. High sugar environments, toxic substances, uric acid, and fatty acids act as risk factors, transmitting information to the cell nucleus, activating the NFκB signaling pathway to increase the expression of NLRP3, Pro-IL1β, and Pro-IL-18, while also activating mitochondria to release ROS and NO. TLR can recognize LPS, transmit signals to NLRP3, and activate GSDMD and cytokines. Activated cytokines, GSDMD, ROS, and NO together activate the inflammatory cascade reaction
